Notch1 (MGI:MGI:97363)
GO-CAM causal activity model. Organism: Mus musculus, Metazoa.

Annotated activities:
- Notch1 has Notch binding; input Notch4 [physical interaction: PMID 24667410]
- Notch1 has chromatin DNA binding; input Gata3 [direct assay: PMID 17658278]
- Notch1 has chromatin binding [direct assay: PMID 15689374]
- Notch1 acts causally upstream of or within regulation of gene expression (input Hes5) [mutant phenotype: PMID 9102301]
- Notch1 acts causally upstream of or within determination of left/right symmetry [mutant phenotype: PMID 7789282]
- Notch1 acts causally upstream of or within endoderm development [mutant phenotype: PMID 14657333]
- Notch1 acts causally upstream of or within sprouting angiogenesis (occurs in extraembryonic vascular system) [mutant phenotype: PMID 15809373]
- Notch1 acts causally upstream of or within compartment pattern specification [mutant phenotype: PMID 12001066]
- Notch1 acts causally upstream of or within regulation of epithelial cell proliferation involved in prostate gland development [mutant phenotype: PMID 16360140]
- Notch1 acts causally upstream of or within neural tube development [mutant phenotype: PMID 7789282]
- Notch1 acts causally upstream of or within Notch signaling pathway [direct assay: PMID 21419176]
- Notch1 acts causally upstream of or within in utero embryonic development [mutant phenotype: PMID 7789282]
- Notch1 acts causally upstream of or within hair follicle morphogenesis (results in morphogenesis of hair inner root sheath) [mutant phenotype: PMID 15525534]
- Notch1 acts causally upstream of or within positive regulation of transcription by RNA polymerase II (input Fjx1) [direct assay: PMID 16145673]
- Notch1 acts causally upstream of or within regulation of gene expression [mutant phenotype: PMID 11076679]
- Notch1 acts causally upstream of or within cell differentiation (occurs in spinal cord; results in acquisition of features of oligodendrocyte) [mutant phenotype: PMID 12186854]
- Notch1 acts causally upstream of or within somatic stem cell division (occurs in cerebral cortex; input neurecto-epithelial cell) [genetic interaction: PMID 15509736]
- Notch1 acts causally upstream of or within auditory receptor cell fate commitment (results in commitment to auditory hair cell) [mutant phenotype: PMID 19154718]
- Notch1 acts causally upstream of or within cardiac right ventricle formation (results in formation of anatomical entity bulbus cordis) [mutant phenotype: PMID 19620969]
- Notch1 acts causally upstream of or within branching morphogenesis of an epithelial tube (occurs in lung) [mutant phenotype: PMID 15064243]
- Notch1 acts causally upstream of or within positive regulation of apoptotic process (occurs in telencephalon) [direct assay: PMID 15081359]
- Notch1 acts causally upstream of or within positive regulation of DNA-templated transcription [direct assay: PMID 9111338]
- Notch1 acts causally upstream of or within positive regulation of transcription by RNA polymerase II (input Hes7) [direct assay: PMID 12783854]
- Notch1 acts causally upstream of or within negative regulation of canonical Wnt signaling pathway [mutant phenotype: PMID 25535395]
- Notch1 acts causally upstream of or within cell differentiation [mutant phenotype: PMID 14657333]
- Notch1 acts causally upstream of or within regulation of gene expression (input Ascl1) [mutant phenotype: PMID 9102301]
- Notch1 acts causally upstream of or within interleukin-4 production [genetic interaction: PMID 17658279]
- Notch1 acts causally upstream of or within negative regulation of neuron differentiation (occurs in cerebral cortex mantle layer) [mutant phenotype: PMID 16120638]
- Notch1 acts causally upstream of or within regulation of transcription by RNA polymerase II (input Gata2) [genetic interaction: PMID 15689374]
- Notch1 acts causally upstream of or within regulation of transcription by RNA polymerase II [mutant phenotype: PMID 25535395]
- Notch1 acts causally upstream of or within positive regulation of transcription of Notch receptor target (input Hes1; input Ptcra; input Nrarp; input Dtx1) [genetic interaction: PMID 12794108]
- Notch1 acts causally upstream of or within foregut morphogenesis (results in morphogenesis of foregut duodenum) [mutant phenotype: PMID 16107537]
- Notch1 acts causally upstream of or within regulation of neurogenesis [mutant phenotype: PMID 9102301]
- Notch1 acts causally upstream of or within prostate gland epithelium morphogenesis (results in morphogenesis of prostate epithelium) [mutant phenotype: PMID 16360140]
- Notch1 acts causally upstream of or within regulation of cell population proliferation [genetic interaction: PMID 25535395]
- Notch1 acts causally upstream of or within negative regulation of neuron differentiation (occurs in embryo) [genetic interaction: PMID 10205173]
- Notch1 acts causally upstream of or within negative regulation of cell differentiation (occurs in lung) [mutant phenotype: PMID 15064243]
- Notch1 acts causally upstream of or within neuron differentiation (occurs in embryo; results in acquisition of features of neuron) [mutant phenotype: PMID 9102301]
- Notch1 acts causally upstream of or within positive regulation of transcription of Notch receptor target (input Hes5) [genetic interaction: PMID 23160044]
- Notch1 acts causally upstream of or within hair follicle morphogenesis (results in morphogenesis of hair shaft) [mutant phenotype: PMID 15978571]
- Notch1 acts causally upstream of or within liver development (results in development of liver) [mutant phenotype: PMID 15226394]
- Notch1 acts causally upstream of or within positive regulation of apoptotic process (occurs in foot) [genetic interaction: PMID 16169548]
- Notch1 acts causally upstream of or within embryonic hindlimb morphogenesis (results in morphogenesis of foot) [mutant phenotype: PMID 16245338]
- Notch1 acts causally upstream of or within positive regulation of cell population proliferation [genetic interaction: PMID 15509736]
- Notch1 acts causally upstream of or within positive regulation of apoptotic process (occurs in hand) [genetic interaction: PMID 16169548]
- Notch1 acts causally upstream of or within epidermis development (results in development of pilosebaceous gland) [genetic interaction: PMID 15525534]
- Notch1 acts causally upstream of or within positive regulation of transcription by RNA polymerase II (input Gata3) [direct assay: PMID 17658278]
- Notch1 acts causally upstream of or within Notch signaling pathway (part of regulation of secondary heart field cardioblast proliferation) [mutant phenotype: PMID 19620969]
- Notch1 acts causally upstream of or within positive regulation of Notch signaling pathway [direct assay: PMID 24667410]
- Notch1 acts causally upstream of or within axonogenesis (occurs in corpus striatum; occurs in dopaminergic neuron) [mutant phenotype: PMID 16120638]
- Notch1 acts causally upstream of or within epithelial to mesenchymal transition (occurs in endocardial cushion) [mutant phenotype: PMID 14701881]
- Notch1 acts causally upstream of or within glial cell differentiation [mutant phenotype: PMID 15965470]
- Notch1 acts causally upstream of or within somatic stem cell division [direct assay: PMID 12717450]
- Notch1 acts causally upstream of or within negative regulation of calcium ion-dependent exocytosis [mutant phenotype: PMID 19251639]
- Notch1 acts causally upstream of or within sprouting angiogenesis (occurs in cardiovascular system) [mutant phenotype: PMID 15809373]
- Notch1 acts causally upstream of or within keratinocyte differentiation (occurs in embryo; results in acquisition of features of keratinocyte) [mutant phenotype: PMID 15068794]
- Notch1 acts causally upstream of or within negative regulation of inner ear auditory receptor cell differentiation [mutant phenotype: PMID 25535395]
- Notch1 acts causally upstream of or within inflammatory response to antigenic stimulus [genetic interaction: PMID 17658279]
- Notch1 acts causally upstream of or within endocardial cushion development (results in development of endocardial cushion) [mutant phenotype: PMID 14701881]
- Notch1 acts causally upstream of or within positive regulation of aorta morphogenesis [mutant phenotype: PMID 18952909]
- Notch1 acts causally upstream of or within axonogenesis (occurs in sensory neuron) [direct assay: PMID 15598981]
- Notch1 acts causally upstream of or within neuron fate commitment (results in commitment to CNS neuron (sensu Vertebrata)) [genetic interaction: PMID 16120638]
- Notch1 acts causally upstream of or within cell fate specification (occurs in embryo; results in specification of keratinocyte) [mutant phenotype: PMID 15068794]
- Notch1 acts causally upstream of or within positive regulation of transcription by RNA polymerase II (input Hes1) [direct assay: PMID 16618808]
- Notch1 acts causally upstream of or within forebrain development (results in development of corpus striatum) [mutant phenotype: PMID 16120638]
- Notch1 acts causally upstream of or within axonogenesis (occurs in dopaminergic neuron; occurs in midbrain) [mutant phenotype: PMID 16120638]
- Notch1 acts causally upstream of or within regulation of Notch signaling pathway [genetic interaction: PMID 24667410]
- Notch1 acts causally upstream of or within negative regulation of programmed cell death [mutant phenotype: PMID 7789282]
- Notch1 acts causally upstream of or within cell fate commitment (occurs in crypt of lieberkuhn; results in commitment to enterocyte) [mutant phenotype: PMID 16107537]
- Notch1 acts causally upstream of or within regulation of epithelial cell proliferation [mutant phenotype: PMID 16107537]
- Notch1 acts causally upstream of or within negative regulation of photoreceptor cell differentiation (occurs in retina) [mutant phenotype: PMID 16452096]
- Notch1 acts causally upstream of or within regulation of somitogenesis [mutant phenotype: PMID 7789282]
- Notch1 acts causally upstream of or within lung development (results in development of lung) [mutant phenotype: PMID 15064243]
- Notch1 acts causally upstream of or within positive regulation of epithelial cell proliferation (occurs in small intestine crypt of lieberkuhn) [genetic interaction: PMID 19251639]
- Notch1 acts causally upstream of or within secretory columnal luminar epithelial cell differentiation involved in prostate glandular acinus development (occurs in prostate epithelium) [mutant phenotype: PMID 16360140]
- Notch1 acts causally upstream of or within apoptotic process involved in embryonic digit morphogenesis (occurs in ectodermal cell; occurs in footplate apical ectodermal ridge) [mutant phenotype: PMID 16245338]
- Notch1 acts causally upstream of or within regulation of inner ear auditory receptor cell differentiation [mutant phenotype: PMID 25535395]
- Notch1 acts causally upstream of or within positive regulation of keratinocyte differentiation (occurs in epidermis spinous layer) [direct assay: PMID 17079689]
- Notch1 acts causally upstream of or within humoral immune response [genetic interaction: PMID 17658279]
- Notch1 acts causally upstream of or within embryonic limb morphogenesis (results in morphogenesis of foot) [genetic interaction: PMID 16169548]
- Notch1 acts causally upstream of or within anagen (occurs in hair follicle) [mutant phenotype: PMID 15978571]
- Notch1 acts causally upstream of or within embryonic limb morphogenesis (results in morphogenesis of hand) [genetic interaction: PMID 16169548]
- Notch1 acts causally upstream of or within skeletal muscle cell differentiation [mutant phenotype: PMID 22147266]
- Notch1 acts causally upstream of or within epithelial to mesenchymal transition (occurs in bulbus cordis caudal half endocardial lining) [mutant phenotype: PMID 14701881]
- Notch1 acts causally upstream of or within positive regulation of keratinocyte differentiation [genetic interaction: PMID 16618808]
- Notch1 acts causally upstream of or within positive regulation of transcription by RNA polymerase II (input Lfng) [direct assay: PMID 15902259]
- Notch1 acts causally upstream of or within venous blood vessel morphogenesis [mutant phenotype: PMID 18952909]
- Notch1 acts causally upstream of or within negative regulation of cell population proliferation [mutant phenotype: PMID 25535395]
- Notch1 has protein binding; input Jag1 [physical interaction: PMID 15574878]
- Notch1 has protein binding; input Adam17 [physical interaction: PMID 15574878]
- Notch1 has protein binding; input Notch4 [physical interaction: PMID 24667410]
- Notch1 has protein binding; input Dll1 [physical interaction: PMID 15574878]
- Notch1 has transcription coactivator activity [direct assay: PMID 9111338]
Other statements:
- Notch1 (located in cell periphery) [direct assay: PMID 23284756]
- Notch1 (located in cell surface) [direct assay: PMID 15574878]
- Notch1 (located in cytoplasm) [direct assay: PMID 15965470]
- Notch1 (located in cytoplasmic vesicle) [direct assay: PMID 24667410]
- Notch1 (located in endoplasmic reticulum) [direct assay: PMID 24667410]
- Notch1 (located in nucleus (part of epidermis suprabasal layer)) [direct assay: PMID 17079689]
- Notch1 (located in nucleus (part of fibroblast)) [direct assay: PMID 10206645]
- Notch1 (located in nucleus (part of lower jaw epithelium; part of epithelial cell)) [direct assay: PMID 16607638]
- Notch1 (located in nucleus (part of neuron)) [direct assay: PMID 10206645]
- Notch1 (located in nucleus (part of pelvic urethra of male; part of epithelial cell)) [direct assay: PMID 16324690]
- Notch1 (located in nucleus (part of tongue epithelium; part of epithelial cell)) [direct assay: PMID 16607638]
- Notch1 (located in plasma membrane (part of epidermis suprabasal layer)) [direct assay: PMID 17079689]
- Notch1 (located in plasma membrane) [direct assay: PMID 24667410]
- Notch1 (part of signaling receptor complex) [sequence orthology: PMID 23382219]